MNXR178703: TRANS-RXNBWI-115362.ce

Reaction: a proteinogenic amino acid [side 1] = a proteinogenic amino acid [side 2]
Mass and charge balanced. Transport between compartments.
Compounds:
- a proteinogenic amino acid (MNXM1075; metacycM:Amino-Acids-20), C2H4NO2*, charge 0, SMILES [*][C@H]([NH3+])C(=O)[O-]

The same reaction in each source database:
- ModelSEED rxn29366 (TRANS-RXNBWI-115362.ce): Amino-Acids-20 [outside] = Amino-Acids-20 [inside]
